Organism: Rhodopseudomonas palustris (strain BisA53)

Sub-pathway: CMP-3-deoxy-D-manno-octulosonate from 3-deoxy-D-manno-octulosonate and CTP
Step 1 of 1: 3-deoxy-manno-octulosonate cytidylyltransferase, gene kdsB (RPE_3769), UniProt Q07K36, EC 2.7.7.38
  3-deoxy-alpha-D-manno-oct-2-ulosonate + CTP = CMP-3-deoxy-beta-D-manno-octulosonate + diphosphate [RHEA:23448]
  Location: Cytoplasm
  Evidence for the pathway: by sequence model

Pathway: CMP-3-deoxy-D-manno-octulosonate biosynthesis (nucleotide-sugar biosynthesis) in Rhodopseudomonas palustris (strain BisA53).
